Pathway: D-ribose degradation
Organism: Pseudomonas savastanoi pv. phaseolicola (strain 1448A / Race 6) (Pseudomonas syringae pv. phaseolicola (strain 1448A / Race 6))

Class: Carbohydrate metabolism

Sub-pathway: D-ribose 5-phosphate from beta-D-ribopyranose
Step 1 of 2: D-ribose pyranase, gene rbsD (PSPPH_2130), UniProt Q48JS8, EC 5.4.99.62
  beta-D-ribopyranose = beta-D-ribofuranose [RHEA:25432]
  Location: Cytoplasm
  Function: Catalyzes the interconversion of beta-pyran and beta-furan forms of D-ribose.
  Evidence for the pathway: by sequence model
